BRD9: pathway-derived functional interactions
Reactome functional interaction network. Organism: Homo sapiens.

- BRD9 is acted on by [expression control] E2F1, E2F4, GABPA, MYC, SIN3A.
- BRD9 is functionally linked, without direction, to [same complex, shared input] ACTB, ACTL6A, BCL7A, BCL7B, BCL7C, BICRA, BICRAL, SMARCA2, SMARCA4, SMARCC1, SMARCC2, SMARCD1, SMARCD2, SMARCD3, SS18, SS18L1.